Source: MetaCyc pathway diagram

Processes:
1. 2 an oxidized ferredoxin [iron-sulfur] cluster + oxalate => 2 a reduced ferredoxin [iron-sulfur] cluster + 2 CO2
   catalysed by: oxalate oxidoreductase (Moth_1591, Moth_1592, Moth_1593)

This is the pathway oxalate degradation I

Identifier: PWY-6694
